Relations of Homo sapiens NMB in Comparative Toxicogenomics Database, through Pathway Commons
This database curates links between chemicals and genes. Its gene-to-gene pairs are inferred by rule, often only because both genes are linked to the same chemical, so the cited papers may not show a direct effect.

NMB has its expression controlled by INS [PMID 28628672].
NMB is affected by 3-isobutyl-1-methyl-7H-xanthine [PMID 28628672]; 4,4'-sulfonyldiphenol [PMID 31601247]; 4-hydroxynon-2-enal [PMID 12419474]; 5-aza-2'-deoxycytidine [PMID 21856257]; 6alpha-methylprednisolone [PMID 19192274]; CGP 52608 [PMID 28238834]; Delta(9)-tetrahydrocannabinol [PMID 29691375]; Lactic Acid [PMID 30851411]; Licochalcone B [PMID 33647349]; N-methyl-4-phenylpyridinium [PMID 24810058]; acrylamide [PMID 32763439]; aflatoxin B1 [PMID 20106945, 21632981, 22100608]; all-trans-retinoic acid [PMID 23830798]; aristolochic acid A [PMID 33212167]; azathioprine [PMID 19192274]; benzo[a]pyrene [PMID 20106945, 21569818, 21632981, 22316170, 27901495]; bisphenol A [PMID 27685785]; bisphenol F [PMID 28628672]; butanal [PMID 26079696]; cisplatin [PMID 24280081, 27392435]; cyclosporin A [PMID 25562108]; dexamethasone [PMID 28628672]; dicrotophos [PMID 28302478]; doxorubicin [PMID 29803840]; folic acid [PMID 27293554].
NMB is affected by indometacin [PMID 28628672]; menadione [PMID 20044591]; methotrexate [PMID 19192274]; nickel atom [PMID 25583101]; prednisolone [PMID 19192274]; progesterone [PMID 17404688, 19690047, 23012394]; quercetin [PMID 21632981]; sodium aurothiomalate [PMID 19192274]; temozolomide [PMID 31758290]; thapsigargin [PMID 22378314]; tunicamycin [PMID 22378314]; valproic acid [PMID 25979313, 29154799].
NMB is in a complex with RORA.